Organisms with evidence: Oryza sativa
Source: MetaCyc

Reactions in order:
1. (indol-3-yl)acetate + L-aspartate + ATP => H+ + (indol-3-yl)acetyl-L-aspartate + AMP + diphosphate (EC 6.3.-.-)
   enzyme: indole-3-acetyl-aspartate synthetase [Arabidopsis thaliana], encoded by GH3.17 (At1g28130), GH3.6 (At5g54510), GH3.5 (At4g27260)
   enzyme: indole-3-acetyl-aspatate synthetase [Arabidopsis thaliana], encoded by GH3.4 (At1g59500), GH3.2, GH3.3
   enzyme: indole-3-acetyl-asparate synthetase, gene not recorded (protein indole-3-acetyl amido synthetase)
   enzyme: indole-3-acetyl-aspartate synthetase, gene not recorded (protein indole-3-acetyl-amido synthetase)
2. (indol-3-yl)acetyl-L-aspartate + a glucosylated D-glucose acceptor => N-β-D-glucosyl-(indol-3-yl)acetyl-L-aspartate + a non glucosylated D-glucose acceptor (EC 2.4.1.-)
   no enzyme is linked to this step in the database
3. N-β-D-glucosyl-(indol-3-yl)acetyl-L-aspartate + H2O => N-β-D-glucosyl-(indol-3-yl)acetate + L-aspartate (EC 3.5.1.-)
   no enzyme is linked to this step in the database
4. (indol-3-yl)acetate + L-glutamate + ATP => H+ + (indol-3-yl)acetyl-L-glutamate + AMP + diphosphate (EC 6.3.-.-)
   enzyme: indole-3-acetyl-glutamate synthetase, gene not recorded (protein indole-3-acetyl amido synthetase)
   enzyme: indole-3-acetyl-glutamate synthetase [Arabidopsis thaliana], encoded by GH3.5 (At4g27260), GH3.6 (At5g54510), GH3.17 (At1g28130), GH3.4 (At1g59500), GH3.2, GH3.3
5. (indol-3-yl)acetyl-L-glutamate + a glucosylated D-glucose acceptor => N-(β-D-glucosyl)-(indol-3-yl)acetyl-L-glutamate + a non glucosylated D-glucose acceptor (EC 2.4.1.-)
   no enzyme is linked to this step in the database
6. N-(β-D-glucosyl)-(indol-3-yl)acetyl-L-glutamate + H2O => N-β-D-glucosyl-(indol-3-yl)acetate + L-glutamate (EC 3.5.1.-)
   no enzyme is linked to this step in the database
7. (indol-3-yl)acetate + a glucosylated D-glucose acceptor => N-β-D-glucosyl-(indol-3-yl)acetate + a non glucosylated D-glucose acceptor (EC 2.4.1.-)
   no enzyme is linked to this step in the database

Genes (6): GH3.17, GH3.4, GH3.6, GH3.5, GH3.2, GH3.3

Pathway name: indole-3-acetate inactivation VIII

Identifier: PWY-5784
Synonyms: IAA inactivation VIII; indole-3-acetic acid inactivation VIII
Pathway class: Indole-3-acetate Inactivation
Expected taxonomic range: Embryophyta
Expected taxonomic range: Embryophyta
References: PMID 4835696, 17628621, 11154354, 15849417, 16664134, 15749753

Summary:
IAA (indole-3-acetic acid), one of the most common active forms of the phytohormone auxin, is often present in conjugated forms. Free IAA is involved in regulating many aspects of plant growth from embryogenesis to root and shoot development and reproduction. Meanwhile, conjugated forms of auxin play varied roles: some still have biological activity, others serve as inactive storage forms, and some appear to be permanently inactivated [PMID 15749753].

IAA-amino acid conjugates have been identified and studied in many species, including Arabidopsis thaliana [PMID 15749753], cucumber ( Cucumis sativus) [PMID 16664134], Scots pine ( Pinus sylvestris) [PMID 11154354], and rice Oryza sativa [PMID 17628621, 15849417], and IAA-O-glucosyl esters have been encountered in multiple plant species, including, Arabidopsis and maize ( Zea mays) [PMID 15749753, 4835696]. But, there is now evidence concerning the biosynthesis of another conjugated form of IAA in rice that has a canonical O-linked amino acid adduct, and a less common N-linked glucose attached to the indole portion of IAA [PMID 17628621].

There is evidence for free IAA, IAA-aspartate, and IAA-glutamate in rice [PMID 17628621, 15849417]. The simple reactions to form these two amino acid conjugates have been studied in Arabidopsis ( superpathway of indole-3-acetate conjugate biosynthesis) and most likely occur in a similar manner in rice. Now, radiotracer studies indicate that these IAA conjugates can be incorporated into IAA-Asp-N-glucose and IAA-Glu-N-glucose [PMID 17628621]. Although UDP-glucose often participates in glucosyltransferase reactions the identity of the sugar donor in this reaction remains unknown. High levels of free IAA-N-glucose are detected in rice seeds, but, this compound does not appear to be a precursor for the glucosylated IAA-amino acid conjugates [PMID 17628621]. In fact, it may actually be derived from these compounds through the action of an amide hydrolase. Alternatively, this compound may be produced by the N-glucosylation of IAA, a reaction that has been proposed to occur in Scots pine [PMID 11154354] seedlings.

Although these experiements only use one species, the presence of IAA-N-linked hexoses and/or IAA-N-linked-hexose-amino acid conjugates in other species such as Arabidopsis, maize, Lotus japonicus, and Scots pine [PMID 11154354, 17628621], suggests that these forms of auxin might be found throughout the plant kingdom. Neither IAA-N-glucose nor its amino acid conjugates show auxin activity in root and shoot elongation assays in rice [PMID 17628621], and their biological role in auxin metabolism and auxin signaling needs to be clarified.
